3-hydroxypentacecilide A (cpd39096) in ModelSEED biochemistry

formula C25H34O5, charge 0; SMILES C[C@@H]1Cc2c3c(cc(O)c2C(=O)O1)O[C@@]1(C)CC[C@H]2C(C)(C)[C@@H](O)CC[C@]2(C)[C@@H]1C3; InChIKey LUDRFZYCQUZPEW-VAVZLDKJSA-N

ChEBI 156411

Formed in:
- verruculide C epoxide => 3-hydroxypentacecilide A (rxn55823)
Consumed in:
- Sulfur-Acceptors + 3-hydroxypentacecilide A <=> 2 H+ + Donor-H2 + chrodrimanin C (rxn55824)
- NADPH + O2 + H+ + 3-hydroxypentacecilide A => H2O + NADP + chrodrimanin F (rxn55825)